Protein MET17 (MET17, YLR303W, UniProt P06106); also called O-acetylhomoserine sulfhydrylase, OAH sulfhydrylase, Homocysteine synthase, O-acetylserine sulfhydrylase, OAS sulfhydrylase

Organism: Saccharomyces cerevisiae S288C
EC: 2.5.1.47, 2.5.1.49
Location: Cytoplasm
General function: Involved in pyridoxal phosphate binding
Specific function: Transforms O-acetylhomoserine into homocysteine and O- acetylserine into cysteine

Pathways
Cysteine Metabolism (PW002383); Sulfur metabolism (PW002483); Cysteine and methionine metabolism (ec00270); Sulfur metabolism (ec00920)

Metabolites
L-Cysteine; Acetic acid; Methanethiol; Sulfide; O-Acetyl-L-homoserine; L-Methionine; Homocysteine; L-Homocysteine; O-acetyl-L-serine; Hydrogen sulfide; hydron; Acetylhomoserine

Gene Ontology
Function: binding; cofactor binding; pyridoxal phosphate binding; transferase activity, transferring alkyl or aryl (other than methyl) groups; catalytic activity; transferase activity
Process: cellular amino acid metabolic process; metabolic process; cellular metabolic process; cellular amino acid and derivative metabolic process

References
PMID 3022238, PMID 9169871, PMID 17322287, PMID 8511969, PMID 8935650, PMID 17330950, PMID 17563356, PMID 18407956